EEF1D: pathway-derived functional interactions
Reactome functional interaction network. Organism: Homo sapiens.

- EEF1D acts on [catalysis, shared input] EEF1A1.
- EEF1D is acted on by [expression control] MYC, TCF7L2.
- EEF1D is functionally linked, without direction, to [same complex, shared input] EEF1B2, EEF1G.